Pathway figure: Proteome discovery
Paper: Quantitative Proteomics Shows Extensive Remodeling Induced by Nitrogen Limitation in Prochlorococcus marinus SS120. Maria Agustina Domínguez-Martín, et al. mSystems. 2017 May-Jun;2(3):e00008-17. PMC5451487, F2

Caption: Proteome discovery. Metabolic diagram showing the pathways where the identified proteins are involved. We mapped KEGG identifiers for 396 proteins out of the 1,072 proteins identified. The diagram was made by using Pathview package in R software to highlight proteins with known function on top of the standard KEGG metabolic pathway scheme for Prochlorococcus SS120.
